# Klra
Organism: Mus musculus

Ligands in cell-cell communication lists:
H2-D: listed by CellChatDB v2; MHC-I signalling; cell-cell contact; PMID 24223577
H2-K1 (H-2 class I histocompatibility antigen, K-B alpha chain): listed by CellChatDB v2; MHC-I signalling; cell-cell contact; PMID 24223577